Protein Synthesis: Glutamine (SMP0111862, PW112920)

Organism: Homo sapiens
Category: Protein Pathway

Reactions:
1. Adenosine triphosphate + L-Glutamine + tRNA(Gln) => L-Glutaminyl-tRNA(Gln) + Adenosine monophosphate + Pyrophosphate; enzyme: Glutamine--tRNA ligase (QARS1); EC 6.1.1.18; in Cytoplasm
2. L-Glutaminyl-tRNA(Gln) + Large 60S Ribosomal Subunit (Homo sapiens)_Small 40S Ribosomal Subunit (Homo sapiens)_mRNA (RPL28, RPL23, RPL37A, RPL10, RPLP2, RPL27, RPL30, RPL13, RPL36A, RPL17, RPLP0, RPL11, RPL29, RPL6, RPL23A, RPL12, RPL4, RPL41, RPL8, RPL19, RPL14, RPL35A, RPL10A, RPL13A, RPL38, RPL5, RPL7, RPL15, RPL3, RPLP1, RPL31, RPL34, RPL26, RPL18, RPL37, RPL9, RPL18A, RPL22, RPL36, RPL24, UBA52, RPL35, RPL32, RPL21, RPL7A, RPL27A, RPL39, RACK1, RPS6, RPS8, RPS20, RPS27, FAU, RPS11, RPS23, RPS29, RPS15A, RPS17, RPS26, RPS3, RPS14, RPS12, RPS19, RPSA, RPS24, RPS4X, RPS7, RPS16, RPS28, RPS15, RPS9, RPS10, RPS21, RPS13, RPS3A, RPS18, RPS5, RPS2, RPS25) => L-Glutaminyl-tRNA(Gln)_Large 60S Ribosomal Subunit (Homo sapiens)_Small 40S Ribosomal Subunit (Homo sapiens)_mRNA (RPL28, RPL23, RPL37A, RPL10, RPLP2, RPL27, RPL30, RPL13, RPL36A, RPL17, RPLP0, RPL11, RPL29, RPL6, RPL23A, RPL12, RPL4, RPL41, RPL8, RPL19, RPL14, RPL35A, RPL10A, RPL13A, RPL38, RPL5, RPL7, RPL15, RPL3, RPLP1, RPL31, RPL34, RPL26, RPL18, RPL37, RPL9, RPL18A, RPL22, RPL36, RPL24, UBA52, RPL35, RPL32, RPL21, RPL7A, RPL27A, RPL39, RACK1, RPS6, RPS8, RPS20, RPS27, FAU, RPS11, RPS23, RPS29, RPS15A, RPS17, RPS26, RPS3, RPS14, RPS12, RPS19, RPSA, RPS24, RPS4X, RPS7, RPS16, RPS28, RPS15, RPS9, RPS10, RPS21, RPS13, RPS3A, RPS18, RPS5, RPS2, RPS25); in Cytoplasm

Linked pathways:
Glutamate Metabolism (SMP0000072) via L-Glutamine

Proteins:
60S ribosomal protein L10 (RPL10, P27635); 60S ribosomal protein L10a (RPL10A, P62906); 60S ribosomal protein L11 (RPL11, P62913); 60S ribosomal protein L12 (RPL12, P30050); 60S ribosomal protein L13 (RPL13, P26373); 60S ribosomal protein L13a (RPL13A, P40429); 60S ribosomal protein L14 (RPL14, P50914); 60S ribosomal protein L15 (RPL15, P61313); 60S ribosomal protein L17 (RPL17, P18621); 60S ribosomal protein L18 (RPL18, Q07020); 60S ribosomal protein L18a (RPL18A, Q02543); 60S ribosomal protein L19 (RPL19, P84098); 60S ribosomal protein L21 (RPL21, P46778); 60S ribosomal protein L23 (RPL23, P62829); 60S ribosomal protein L23a (RPL23A, P62750); 60S ribosomal protein L24 (RPL24, P83731); 60S ribosomal protein L26 (RPL26, P61254); 60S ribosomal protein L27 (RPL27, P61353); 60S ribosomal protein L27a (RPL27A, P46776); 60S ribosomal protein L28 (RPL28, P46779); 60S ribosomal protein L3 (RPL3, P39023); 60S ribosomal protein L30 (RPL30, P62888); 60S ribosomal protein L31 (RPL31, P62899); 60S ribosomal protein L32 (RPL32, P62910); 60S ribosomal protein L34 (RPL34, P49207); 60S ribosomal protein L35 (RPL35, P42766); Glutamine--tRNA ligase (QARS1, P47897); 60S ribosomal protein L41 (RPL41, P62945); 60S ribosomal protein L5 (RPL5, P46777); 60S ribosomal protein L6 (RPL6, Q02878); 60S ribosomal protein L35a (RPL35A, P18077); 60S ribosomal protein L36 (RPL36, Q9Y3U8); 60S ribosomal protein L36a (RPL36A, P83881); 60S ribosomal protein L37 (RPL37, P61927); 60S ribosomal protein L37a (RPL37A, P61513); 60S ribosomal protein L38 (RPL38, P63173); 60S ribosomal protein L39 (RPL39, P62891); 60S ribosomal protein L4 (RPL4, P36578); Ubiquitin-60S ribosomal protein L40 (UBA52, P62987); 60S ribosomal protein L7 (RPL7, P18124); 60S ribosomal protein L7a (RPL7A, P62424); 60S ribosomal protein L8 (RPL8, P62917); 60S ribosomal protein L9 (RPL9, P32969); 60S acidic ribosomal protein P0 (RPLP0, P05388); 60S acidic ribosomal protein P1 (RPLP1, P05386); 60S acidic ribosomal protein P2 (RPLP2, P05387); 40S ribosomal protein S13 (RPS13, P62277); 40S ribosomal protein S12 (RPS12, P25398); 40S ribosomal protein S11 (RPS11, P62280); 40S ribosomal protein S10 (RPS10, P46783); 40S ribosomal protein S30 (FAU, P62861); 40S ribosomal protein S16 (RPS16, P62249); 40S ribosomal protein S15a (RPS15A, P62244); 40S ribosomal protein S15 (RPS15, P62841); 40S ribosomal protein S14 (RPS14, P62263); 40S ribosomal protein S23 (RPS23, P62266); 40S ribosomal protein S27 (RPS27, P42677); 40S ribosomal protein S21 (RPS21, P63220); 40S ribosomal protein S20 (RPS20, P60866); 40S ribosomal protein S2 (RPS2, P15880); 40S ribosomal protein S19 (RPS19, P39019); 40S ribosomal protein S18 (RPS18, P62269); 40S ribosomal protein S17 (RPS17, P08708); 40S ribosomal protein S26 (RPS26, P62854); 40S ribosomal protein S25 (RPS25, P62851); 40S ribosomal protein S24 (RPS24, P62847); 40S ribosomal protein S6 (RPS6, P62753); 40S ribosomal protein S5 (RPS5, P46782); Receptor of activated protein C kinase 1 (RACK1, P63244); 40S ribosomal protein S4, X isoform (RPS4X, P62701); 40S ribosomal protein S3a (RPS3A, P61247); 40S ribosomal protein S3 (RPS3, P23396); 40S ribosomal protein S29 (RPS29, P62273); 40S ribosomal protein S28 (RPS28, P62857); 60S ribosomal protein L29 (RPL29, P47914); 60S ribosomal protein L22 (RPL22, P35268); 40S ribosomal protein S8 (RPS8, P62241); 40S ribosomal protein S7 (RPS7, P62081); 40S ribosomal protein SA (RPSA, P08865); 40S ribosomal protein S9 (RPS9, P46781)

Metabolites:
Adenosine monophosphate; Adenosine triphosphate; L-Glutamine; Pyrophosphate

Description:
Protein synthesis is an essential life process that builds the important large amino acid macromolecules that function as enzymes, antibodies, and cellular structural components. Although synthesis begins with the transcription of DNA into RNA, this pathway depicts the reactions that occur during translation. Transcribed messenger RNA (mRNA), which contains the genetic code to direct protein synthesis, is transported out of the nucleus and becomes bound to ribosomes in the cytoplasm or endoplasmic reticulum. The amino acids required to assemble polypeptide chains are delivered to the ribosomes using transfer RNA (tRNA). Each tRNA molecule has both a binding site for a specific amino acid and a three-nucleotide sequence called the anticodon that forms three complementary base pairs with an mRNA codon. Charging or loading the appropriate amino acid onto its tRNA is carried out by an aminoacyl-tRNA synthetase (aaRS or ARS), also called tRNA-ligase. This enzyme catalyzes the esterification of an amino acid to one of all its compatible tRNAs to form an aminoacyl-tRNA. Each of the twenty amino acids has a corresponding aa-tRNA made by a specific aminoacyl-tRNA synthetase. Ribosomes match the anticodons of the charged tRNA molecules with successive codons of the mRNA. After a match is found, the ribosome transfers the amino acid from the matching tRNA onto the growing peptide chain via a reaction termed peptide condensation, and the tRNAs, no longer carrying amino acids, are released.

References:
PMID 12962325, PMID 8706699, PMID 26869582, PMID 8078941, PMID 14702039, PMID 16641997, PMID 15461802, PMID 10591208